# GadY regulon

Organism: Escherichia coli K-12 MG1655
Source: RegulonDB 14.5
Regulator type: small RNA
Targets: 2 genes (2 activated, 0 repressed, 0 both)
Sequences: binding site in capitals, flanks in lower case

Regulated transcription units and genes:
- gadXW: gadX, DNA-binding transcriptional dual regulator GadX; gadW, DNA-binding transcriptional dual regulator GadW
    activator, site tcagacataaAAAAAACCCGGCATAGGGGACCGGGAAGAGGATAGTCTGCCGTCTCCAGACTAATAAACCGTTATAACACTCCCTGTTGGCACGGGAAACTTTGTGCTCTCAGTaagttaaata at 894.5 from the first gene; weak evidence (inferred from mutant phenotype). PMID 15466020, 21147125

Encoded by: gadY
Also called: IS183; GadY
